Regulated entity: ST13
Type: protein
Organism: Homo sapiens
Identifier: P50502
Protein name: Hsc70-interacting protein

Curated causal relations that act on it:
- GRK5 (G protein-coupled receptor kinase 5) up-regulates the activity of ST13 by phosphorylation at Ser346 (AQNPANMsKYQSNPK).
  Evidence (PMID 21728385; Homo sapiens, HEK-293 cell): An in vitro screen for novel GRK substrates revealed Hsp70 interacting protein (Hip) as a substrate. GRK5, but not GRK2, bound to and stoichiometrically phosphorylated Hip in vitro. The primary binding domain of GRK5 was mapped to residues 303-319 on Hip, while the major site of phosphorylation was identified to be Ser-346. GRK5 also bound to and phosphorylated Hip on Ser-346 in cells.we found that the phosphorylation of Ser-346 was required for proper agonist-induced internalization of the chemokine receptor CXCR4.